Putrescine degradation in Sus scrofa (Pig)

Class: Amine and polyamine degradation

Sub-pathway: N-acetylputrescine from putrescine
Step 1 of 1: Diamine acetyltransferase 1, gene SAT1, UniProt Q28999, EC 2.3.1.57
  an alkane-alpha,omega-diamine + acetyl-CoA => an N-acetylalkane-alpha,omega-diamine + CoA + H(+) [RHEA:11116]
  spermidine + acetyl-CoA => N(1)-acetylspermidine + CoA + H(+) [RHEA:28150]
  spermine + acetyl-CoA => N(1)-acetylspermine + CoA + H(+) [RHEA:33099]
  Location: Cytoplasm, cytosol
  Function: Enzyme which catalyzes the acetylation of polyamines. Substrate specificity: norspermidine = spermidine >> spermine > N(1)-acetylspermine. This highly regulated enzyme allows a fine attenuation of the intracellular concentration of polyamines. Also involved in the regulation of polyamine transport out of cells. Also acts on 1,3-diaminopropane and 1,5-diaminopentane.
  Evidence for the pathway: by similarity
